References for The Bacterial/Archaeal Nanocompartment Encapsulin Shell Protein2 (BANC-SP2) Family (TC 1.S.7)
============================================================

Akita, F., K.T. Chong, H. Tanaka, E. Yamashita, N. Miyazaki, Y. Nakaishi, M. Suzuki, K. Namba, Y. Ono, T. Tsukihara, and A. Nakagawa. (2007). The crystal structure of a virus-like particle from the hyperthermophilic archaeon Pyrococcus furiosus provides insight into the evolution of viruses. J. Mol. Biol. 368: 1469-1483.
Dutcher, C.A., M.P. Andreas, and T.W. Giessen. (2024). A two-component quasi-icosahedral protein nanocompartment with variable shell composition and irregular tiling. bioRxiv.
He, D., C. Piergentili, J. Ross, E. Tarrant, L.R. Tuck, C.L. Mackay, Z. McIver, K.J. Waldron, D.J. Clarke, and J. Marles-Wright. (2019). Conservation of the structural and functional architecture of encapsulated ferritins in bacteria and archaea. Biochem. J. 476: 975-989.
Kwon, S., M.P. Andreas, and T.W. Giessen. (2024). Pore engineering as a general strategy to improve protein-based enzyme nanoreactor performance. bioRxiv.
Namba, K., K. Hagiwara, H. Tanaka, Y. Nakaishi, K.T. Chong, E. Yamashita, G.E. Armah, Y. Ono, Y. Ishino, T. Omura, T. Tsukihara, and A. Nakagawa. (2005). Expression and molecular characterization of spherical particles derived from the genome of the hyperthermophilic euryarchaeote Pyrococcus furiosus. J Biochem 138: 193-199.